MNXR159862: O-antigen group O:18 polymerase yielding a very long O antigen chain length (100 repeat units)

Reaction: Periplasmic O antigen group O:18 polysaccharide with a very long chain length (100 repeat units) + 99 undecaprenyl diphosphate = 100 Periplasmic O antigen group O:18 repeat unit on undecaprenyl diphosphate carrier
Not balanced or not checked.
Compounds:
- Periplasmic O antigen group O:18 polysaccharide with a very long chain length (100 repeat units) (MNXM1092300; biggM:OA18_VL)
- undecaprenyl diphosphate (MNXM1364680; chebi:53042), C55H92O7P2, charge 0, SMILES CC(C)=CCCC(C)=CCCC(C)=CCCC(C)=CCCC(C)=CCCC(C)=CCCC(C)=CCCC(C)=CCCC(C)=CCCC(C)=CCCC(C)=CCOP(=O)(O)OP(=O)(O)O
- Periplasmic O antigen group O:18 repeat unit on undecaprenyl diphosphate carrier (MNXM1094366; biggM:udcdpgalnac_b1_3_man_a1_2_man_a1_2_man)

The same reaction in each source database:
- BiGG OA18PVL (O-antigen group O:18 polymerase yielding a very long O antigen chain length (100 repeat units)): 99 Undecaprenyl diphosphate + Periplasmic O antigen group O:18 polysaccharide with a very long chain length (100 repeat units) = 100 Periplasmic O antigen group O:18 repeat unit on undecaprenyl diphosphate carrier
